One subsystem of Ankrah2021 - Genome scale metabolic model of Drosophila gut microbe Lactobacillus brevis (BioModels MODEL2002040005), a genome-scale metabolic model of Levilactobacillus brevis: 1 reaction and 1 gene.

- 3-Hydroxy-2-methylpropanoate + NAD+ -> 2-Methyl-3-oxopropanoate + H+ + NADH in the cytoplasm. 3 hydroxyisobutyrate dehydrogenase (EC 1.1.1.31), encoded by LbDm2_1352.

Subsystem: Valine, leucine and isoleucine degradation